Ortholog: photosystem II PsbK protein
KEGG ortholog K02712
Symbol: psbK

Pathways
- Photosynthesis (map00195)
- Metabolic pathways (map01100)

Functional classification
- KEGG Orthology (KO) > Brite Hierarchies > Protein families: metabolism > Photosynthesis proteins
- Photosynthesis proteins > Photosystem and electron transport system > Photosystem II (P680 chlorophyll a) [OT] > Other common subunits

Genes in model organisms
- Arabidopsis thaliana (thale cress): psbK
- Oryza sativa japonica (Japanese rice): psbK
- Synechocystis sp. PCC 6803: psbK

References
- Ikeuchi M et al. Cloning of the psbK gene from Synechocystis sp. PCC 6803 and characterization of photosystem II in mutants lacking PSII-K. J Biol Chem 266:11111-5 (1991) PMID:1904061
